SynGO synapse annotation of Itsn1
Organism: Rattus norvegicus
Type: Gene Ontology causal activity model
Rationale: In fig 7, the authors show that intersection 1-long isoform co-localizaes with actin in the post-synapse. In fig 7 they demonstrate that knockdown of intersection 1-long using lentivirus disrupts the development of dendritic spines. 15/8/2017 Pim - It is important to note that: "Intersectin-l is a GEF for Cdc42. In vitro, intersectin-l stimulates the formation of branched actin filaments by activating Cdc42 with subsequent downstream activation of N-WASP (23)." While the paper shows only an effect on spine maturation, the inference is that this is via 'regulation of modification of postsynaptic actin cytoskeleton (GO:1905274)'. Experimental description: From the experimental procedures, "Experiments were performed on primary hippocampal cultures from E18 rats..".
Gene products: Itsn1

Annotated activities:
1. activity of Itsn1 [RNAi, cell-based assay, confocal microscopy: PMID 19258322]
   part of: regulation of postsynapse organization (occurs in glutamatergic synapse (part of hippocampal formation)) [PMID 19258322]